Imatinib Mesylate
Mus musculus, Comparative Toxicogenomics Database, MeSH D000068877

Imatinib Mesylate results in decreased expression of protein:
- Il1b, Tnf (PMID 19289603)
- Kit, Sohlh1 (PMID 21295132)
- Abl1 (PMID 16481037)
- Akt1 (PMID 17129604)

Imatinib Mesylate results in decreased phosphorylation of protein:
- Abl1 (PMID 12032135)
- Akt1 (PMID 17129604)
- Pdgfrb (PMID 15867366)

Imatinib Mesylate results in increased expression of mRNA:
- Casp1, Gsdmd, Nlrp3 (PMID 39134127)

Imatinib Mesylate results in decreased expression of mRNA:
- Eef1a1, Tuba1a (PMID 27015953)

Imatinib Mesylate results in increased expression of protein:
- Gsdmd, Nlrp3 (PMID 39134127)

Imatinib Mesylate results in decreased activity of protein:
- Abl1 (PMID 30165626)

Imatinib Mesylate results in decreased expression of mutant form:
- Abl1 (PMID 16481037)

Imatinib Mesylate results in increased phosphorylation of protein:
- Akt1 (PMID 12032135)

Imatinib Mesylate results in increased secretion of protein:
- Il1b (PMID 39134127)

Interactions in context:
- 3-(6-isobutyl-9-methoxy-1,4-dioxo-1,2,3,4,6,7,12,12a-octahydropyrazino(1',2'-1,6)pyrido(3,4-b)indol-3-yl)propionic acid tert-butyl ester inhibits the reaction [ABCG2 protein results in increased export of Imatinib Mesylate] (PMID 19056916)
- ABCG2 protein results in increased export of Imatinib Mesylate (PMID 19056916)
- Elacridar inhibits the reaction [ABCG2 protein results in increased export of Imatinib Mesylate] (PMID 19056916)
- Nelfinavir inhibits the reaction [ABCG2 protein results in increased export of Imatinib Mesylate] (PMID 19056916)
- Imatinib Mesylate inhibits the reaction [IL13 protein results in increased expression of ARG1 mRNA] (PMID 29730267)
- Acetylcysteine inhibits the reaction [Imatinib Mesylate results in increased expression of CASP1 mRNA] (PMID 39134127)
- Imatinib Mesylate inhibits the reaction [bosutinib results in increased activity of CASP1 protein] (PMID 39134127)
- Imatinib Mesylate results in increased activity of and results in increased cleavage of CASP1 protein (PMID 39134127)
- N-(1,2,3,5,6,7-hexahydro-S-indacen-4-ylcarbamoyl)-4-(2-hydroxy-2-propanyl)-2-furansulfonamide inhibits the reaction [Imatinib Mesylate results in increased activity of and results in increased cleavage of CASP1 protein] (PMID 39134127)
- N-(1,2,3,5,6,7-hexahydro-S-indacen-4-ylcarbamoyl)-4-(2-hydroxy-2-propanyl)-2-furansulfonamide inhibits the reaction [Imatinib Mesylate results in increased expression of CASP1 mRNA] (PMID 39134127)
- Imatinib Mesylate inhibits the reaction [bisphenol A results in increased cleavage of CASP3 protein] (PMID 35219798)
- Imatinib Mesylate inhibits the reaction [Cisplatin results in increased cleavage of CASP3 protein] (PMID 35219798)
- Imatinib Mesylate inhibits the reaction [IL13 protein results in increased expression of CCL2 mRNA] (PMID 29730267)
- [bosutinib co-treated with Imatinib Mesylate] affects the localization of CCND3 protein (PMID 17129604)
- [Wortmannin co-treated with Imatinib Mesylate] affects the localization of CCND3 protein (PMID 17129604)
- Imatinib Mesylate promotes the reaction [bosutinib results in decreased expression of CDC25A protein] (PMID 17129604)
- Imatinib Mesylate promotes the reaction [Wortmannin results in decreased expression of CDC25A protein] (PMID 17129604)
- Imatinib Mesylate inhibits the reaction [IL13 protein results in increased expression of CDH1 mRNA] (PMID 29730267)
- CDK6 protein results in decreased susceptibility to Imatinib Mesylate (PMID 21536647)
- Imatinib Mesylate promotes the reaction [bosutinib results in increased expression of CDKN1B protein] (PMID 17129604)
- Imatinib Mesylate promotes the reaction [Wortmannin results in increased expression of CDKN1B protein] (PMID 17129604)
- Imatinib Mesylate inhibits the reaction [IL13 protein results in increased expression of CHIL3 protein] (PMID 29730267)
- Imatinib Mesylate inhibits the reaction [IL4 protein results in increased expression of CHIL3 protein] (PMID 29730267)
- Imatinib Mesylate inhibits the reaction [CSF1 protein results in increased phosphorylation of CSF1R protein] (PMID 29730267)
- N-(1,2,3,5,6,7-hexahydro-S-indacen-4-ylcarbamoyl)-4-(2-hydroxy-2-propanyl)-2-furansulfonamide inhibits the reaction [Imatinib Mesylate results in increased expression of GSDMD mRNA] (PMID 39134127)
- N-(1,2,3,5,6,7-hexahydro-S-indacen-4-ylcarbamoyl)-4-(2-hydroxy-2-propanyl)-2-furansulfonamide inhibits the reaction [Imatinib Mesylate results in increased expression of GSDMD protein] (PMID 39134127)
- Imatinib Mesylate inhibits the reaction [1-Methyl-4-phenylpyridinium results in increased phosphorylation of and results in increased activity of GSK3B protein] (PMID 30165626)
- Imatinib Mesylate inhibits the reaction [IL13 protein results in increased expression of MGL2 mRNA] (PMID 29730267)
- Imatinib Mesylate inhibits the reaction [IL13 protein results in increased expression of MRC1 mRNA] (PMID 29730267)
- Imatinib Mesylate inhibits the reaction [IL13 protein results in increased expression of MRC1 protein] (PMID 29730267)
- Imatinib Mesylate inhibits the reaction [IL13 protein results in increased phosphorylation of and affects the localization of STAT6 protein] (PMID 29730267)
- Acetylcysteine inhibits the reaction [Imatinib Mesylate results in increased secretion of IL1B protein] (PMID 39134127)
- N-(1,2,3,5,6,7-hexahydro-S-indacen-4-ylcarbamoyl)-4-(2-hydroxy-2-propanyl)-2-furansulfonamide inhibits the reaction [Imatinib Mesylate results in increased secretion of IL1B protein] (PMID 39134127)
- Imatinib Mesylate inhibits the reaction [IL4 protein results in increased expression of MRC1 protein] (PMID 29730267)
- Imatinib Mesylate inhibits the reaction [1-Methyl-4-phenylpyridinium results in decreased expression of LAMP1 protein] (PMID 30165626)
- Imatinib Mesylate inhibits the reaction [1-Methyl-4-phenylpyridinium results in decreased expression of MAP1LC3A protein] (PMID 30165626)
- Imatinib Mesylate inhibits the reaction [Tretinoin results in increased phosphorylation of MAPK14 protein] (PMID 12032135)
- N-(1,2,3,5,6,7-hexahydro-S-indacen-4-ylcarbamoyl)-4-(2-hydroxy-2-propanyl)-2-furansulfonamide inhibits the reaction [Imatinib Mesylate results in increased expression of NLRP3 mRNA] (PMID 39134127)
- N-(1,2,3,5,6,7-hexahydro-S-indacen-4-ylcarbamoyl)-4-(2-hydroxy-2-propanyl)-2-furansulfonamide inhibits the reaction [Imatinib Mesylate results in increased expression of NLRP3 protein] (PMID 39134127)
- [Imatinib Mesylate co-treated with Paclitaxel] results in decreased expression of PCNA protein (PMID 15867366)
- [Imatinib Mesylate co-treated with Paclitaxel] results in decreased expression of PECAM1 protein (PMID 15867366)
- Zoledronic Acid promotes the reaction [[Imatinib Mesylate co-treated with Paclitaxel] results in decreased expression of PECAM1 protein] (PMID 15867366)
- Imatinib Mesylate inhibits the reaction [1-Methyl-4-phenylpyridinium results in increased expression of SQSTM1 protein] (PMID 30165626)
- Imatinib Mesylate inhibits the reaction [1-Methyl-4-phenylpyridinium affects the localization of TFEB protein] (PMID 30165626)
- Imatinib Mesylate inhibits the reaction [1-Methyl-4-phenylpyridinium results in decreased expression of TH protein] (PMID 30165626)
- Imatinib Mesylate inhibits the reaction [bisphenol A results in increased phosphorylation of TRP73 protein] (PMID 35219798)
- Imatinib Mesylate inhibits the reaction [Cisplatin results in increased phosphorylation of TRP73 protein] (PMID 35219798)
- Imatinib Mesylate inhibits the reaction [bisphenol A results in increased phosphorylation of YAP1 protein] (PMID 35219798)
- Imatinib Mesylate inhibits the reaction [Cisplatin results in increased phosphorylation of YAP1 protein] (PMID 35219798)

Effects on cell and tissue processes:
- Imatinib Mesylate inhibits the reaction [[1-Methyl-4-phenylpyridinium affects the localization of TFEB protein] which results in decreased autophagosome-lysosome fusion], in Neurons, Cell Line (PMID 30165626)
- Imatinib Mesylate inhibits the reaction [1-Methyl-4-phenylpyridinium results in decreased autophagosome-lysosome fusion], in Neurons, Cell Line (PMID 30165626)
- Imatinib Mesylate results in decreased cell population proliferation, in Bone Marrow, Cell Line, Transformed (PMID 12135670)
- Imatinib Mesylate inhibits the reaction [bisphenol A results in decreased cellular metabolic process], in Embryo, Mammalian, Cell Line, Tumor (PMID 35219798)
- Imatinib Mesylate inhibits the reaction [Cisplatin results in decreased cellular metabolic process], in Embryo, Mammalian, Cell Line, Tumor (PMID 35219798)
- Imatinib Mesylate results in decreased cellular metabolic process, in Liver, Cell Line, Transformed (PMID 39134127)
- Imatinib Mesylate inhibits the reaction [Asbestos, Crocidolite results in increased collagen fibril organization], in Lung (PMID 17849262)
- Imatinib Mesylate affects detection of oxidative stress, in Testis (PMID 32990058)
- [Imatinib Mesylate affects detection of oxidative stress] which affects the abundance of Thiobarbituric Acid Reactive Substances, in Testis (PMID 32990058)
- Imatinib Mesylate results in increased detection of oxidative stress, in Serum (PMID 32990058)
- [Imatinib Mesylate results in increased detection of oxidative stress] which results in increased abundance of Thiobarbituric Acid Reactive Substances, in Serum (PMID 32990058)
- Acetylcysteine inhibits the reaction [Imatinib Mesylate results in increased lactate dehydrogenase activity], in Liver, Cell Line, Transformed, Extracellular Fluid (PMID 39134127)
- [Imatinib Mesylate results in decreased membrane organization] which results in increased lactate dehydrogenase activity, in Liver, Cell Line, Transformed (PMID 39134127)
- Imatinib Mesylate results in increased lactate dehydrogenase activity, in Liver, Cell Line, Transformed, Extracellular Fluid (PMID 39134127)
- N-(1,2,3,5,6,7-hexahydro-S-indacen-4-ylcarbamoyl)-4-(2-hydroxy-2-propanyl)-2-furansulfonamide inhibits the reaction [[Imatinib Mesylate results in decreased membrane organization] which results in increased lactate dehydrogenase activity], in Liver, Cell Line, Transformed, Extracellular Fluid (PMID 39134127)
- Imatinib Mesylate results in decreased membrane organization, in Liver, Cell Line, Transformed (PMID 39134127)
- Imatinib Mesylate inhibits the reaction [1-Methyl-4-phenylpyridinium results in increased positive regulation of cell death], in Neurons, Cell Line (PMID 30165626)
- Imatinib Mesylate inhibits the reaction [Silver results in increased positive regulation of mast cell degranulation], in Bone Marrow, Mast Cells, Cells, Cultured (PMID 25458489)
- Acetylcysteine inhibits the reaction [[Imatinib Mesylate results in increased reactive oxygen species metabolic process] which results in increased abundance of Reactive Oxygen Species], in Liver, Cell Line, Transformed (PMID 39134127)
- Imatinib Mesylate results in increased reactive oxygen species metabolic process, in Liver, Cell Line, Transformed (PMID 39134127)
- [Imatinib Mesylate results in increased reactive oxygen species metabolic process] which results in increased abundance of Reactive Oxygen Species, in Liver, Cell Line, Transformed (PMID 39134127)
- Acetylcysteine inhibits the reaction [Imatinib Mesylate affects regulation of mitochondrial membrane potential], in Liver, Cell Line, Transformed, Mitochondria (PMID 39134127)
- Imatinib Mesylate affects regulation of mitochondrial membrane potential, in Liver, Cell Line, Transformed, Mitochondria (PMID 39134127)
- Imatinib Mesylate results in decreased spermatogenesis, in Epididymis (PMID 32990058)
